# zinc finger and BTB domain-containing protein 22
KEGG ortholog K10502
Symbol: ZBTB22, BING1

Functional classification
KEGG Orthology (KO) > Brite Hierarchies > Protein families: genetic information processing > Transcription factors
KEGG Orthology (KO) > Brite Hierarchies > Protein families: genetic information processing > Ubiquitin system
Transcription factors > Eukaryotic type > Zinc finger > Cys2His2 BTB-ZF factors
Ubiquitin system > Ubiquitin ligases (E3) > Multi subunit type E3 > Cul3 complex > Adoptor and target recognizing subunit (BTB)

Genes in model organisms
Homo sapiens (human): ZBTB22
Mus musculus (house mouse): Zbtb22
Rattus norvegicus (rat): Zbtb22
Danio rerio (zebrafish): zbtb22a, zbtb22b

References
Herberg JA et al. TAPASIN, DAXX, RGL2, HKE2 and four new genes (BING 1, 3 to 5) form a dense cluster at the centromeric end of the MHC. J Mol Biol 277:839-57 (1998) PMID:9545376
